MNXR136193: D-alanine-poly(phosphoribitol) ligase

Reaction: 45 D-alanine + 45 ATP + Prenol-45n teichoic acid = 45 diphosphate + Prenol-45n teichoic acid-alanine substituted + 45 AMP
Not balanced or not checked.
Compounds:
- D-alanine (MNXM1105731; chebi:57416), C3H7NO2, charge 0, SMILES C[C@@H]([NH3+])C(=O)[O-]
- ATP (MNXM3; chebi:30616), C10H12N5O13P3, charge -4, SMILES NC1=NC=NC2=C1N=CN2[C@@H]1O[C@H](COP(=O)([O-])OP(=O)([O-])OP(=O)([O-])[O-])[C@@H](O)[C@H]1O
- Prenol-45n teichoic acid (MNXM7696; biggM:prenoN_acid)
- diphosphate (MNXM11; chebi:33019), HO7P2, charge -3, SMILES [H]OP(=O)([O-])OP(=O)([O-])[O-]
- Prenol-45n teichoic acid-alanine substituted (MNXM12741; seedM:cpd15663)
- AMP (MNXM728294; chebi:456215), C10H12N5O7P, charge -2, SMILES NC1=NC=NC2=C1N=CN2[C@@H]1O[C@H](COP(=O)([O-])[O-])[C@@H](O)[C@H]1O
EC numbers: 6.1.1.13 (D-alanine--poly(phosphoribitol) ligase)

The same reaction in each source database:
- ModelSEED rxn10191 (D-alanine-poly(phosphoribitol) ligase): 45 ATP + 45 D-Alanine + Prenol-45n teichoic acid = 45 PPi + 45 AMP + 90 H+ + Prenol-45n teichoic acid-alanine substituted
